MNXR175326: aspartoacylase

Reaction: L-aspartate + Carboxylates = CPD-576 + H2O
Not balanced or not checked.
Compounds:
- L-aspartate (MNXM1364497; chebi:29991), C4H6NO4, charge -1, SMILES [NH3+][C@@H](CC(=O)[O-])C(=O)[O-]
- Carboxylates (MNXM496984; seedM:cpd26675), CHO2*, charge 0, SMILES [*]C(=O)O[H]
- CPD-576 (MNXM507052; seedM:cpd24595), C5H4NO5*, charge -2, SMILES [*]C(=O)N[C@@H](CC(=O)[O-])C(=O)[O-]
- H2O (WATER; mnx:WATER), H2O, charge 0, SMILES [H]O[H]
EC numbers: 3.5.1.15 (aspartoacylase)

The same reaction in each source database:
- ModelSEED rxn19212 (aspartoacylase; ASPARTOACYLASE-RXN.c; N-acetylaspartate amidohydrolase; N-acyl-L-aspartate amidohydrolase; acetyl-aspartic deaminase; acylase II; aminoacylase II): H2O + CPD-576 = L-Aspartate + Carboxylates
